Causal activity model. Organism: Saccharomyces cerevisiae S288C.

1. double-stranded DNA 5'-3' DNA exonuclease activity, enabled by YEN1 [direct assay: PMID 34928393]
   occurs in: nucleus [PMID 34928393]
   part of: DNA repair [PMID 34928393]

Gene products: YEN1

Model: enabled by YEN1 Scer